Reaction: ATP:L-threonine O-phosphotransferase
KEGG reaction R06531

## Equation
L-Threonine + ATP <=> L-Threonine O-3-phosphate + ADP

## Compounds
- ATP (C00002, C10H16N5O13P3)
- ADP (C00008, C10H15N5O10P2)
- L-Threonine (C00188, C4H9NO3)
- L-Threonine O-3-phosphate (C12147, C4H10NO6P)

## Substrate-product pairs
- ATP / ADP (RC00002)
- L-Threonine / L-Threonine O-3-phosphate (RC00428)

## Pathways
- Porphyrin metabolism (map00860)
- Metabolic pathways (map01100)

## Enzymes
- L-threonine kinase (EC 2.7.1.177)

## Orthologs
- L-threonine kinase (pduX, K16651)

## Comment
- L-threonine kinase, pduX

## Cross-references
- RHEA: 33710
